Organism: Homo sapiens
Source: UniProt family, family

Members (3):
- COA6, COX6B1, COX6B2

Category: Cytochrome c oxidase subunit 6B